Regulon: PhnF regulon
Organism: Burkholderia xenovorans LB400
Source: RegPrecise 3
Regulator type: Transcription factor
Regulation mode: repressor
Size: 13 genes in 3 operons
Method: comparative genomics reconstruction; positions are relative to the first gene's start codon
Biological process: Phosphonate utilization
Regulator family: GntR/Others
Regulator locus tag: Bxe_B2178
Regulog: PhnF - Burkholderia

Regulated operons:
- phnG-phnH-phnI-phnJ-phnK-phnL-phnM. Site: CCTAAACGTCTAGACGTTTAGA at -68 (score 7.3). Genes: phnG (Bxe_B2179): Methylphosphonate degradation complex, carbon-phosphorus lyase subunit PhnG; phnH (Bxe_B2180): Methylphosphonate degradation complex, carbon-phosphorus lyase subunit PhnH; phnI (Bxe_B2181): Methylphosphonate degradation complex, carbon-phosphorus lyase subunit PhnI; phnJ (Bxe_B2182): Methylphosphonate degradation complex, carbon-phosphorus lyase subunit PhnJ; phnK (Bxe_B2183): Methylphosphonate degradation complex, carbon-phosphorus lyase subunit PhnK; phnL (Bxe_B2184): Methylphosphonate degradation complex, carbon-phosphorus lyase subunit PhnL; phnM (Bxe_B2185): Alpha-D-ribose-1-methylphosphonate-5-triphosphate hydrolase.
- phnF-rcsF-phnN. Site: TCTAAACGTCTAGACGTTTAGG at -135 (score 7.3). Genes: phnF (Bxe_B2178): Transcriptional regulator for phosphonate utilization, GntR family; rcsF (Bxe_B2177): Protein RcsF involved in phosphonates utilization; phnN (Bxe_B2176): Ribose 1,5-bisphosphokinase activity (phosphoribosyl diphosphate forming).
- phnC-phnD-phnE. Site: TATAGTCGTCTAGACGTTGCGA at -104 (score 5.4). Genes: phnC (Bxe_B0839): Phosphonate ABC transporter ATP-binding protein (TC 3.A.1.9.1); phnD (Bxe_B0838): Phosphonate ABC transporter phosphate-binding periplasmic component (TC 3.A.1.9.1); phnE (Bxe_B0837): Phosphonate ABC transporter permease protein phnE (TC 3.A.1.9.1).
